Pathway: protoporphyrin-IX biosynthesis
Organism: Ehrlichia chaffeensis (strain ATCC CRL-10679 / Arkansas)

Class: Porphyrin-containing compound metabolism

Sub-pathway: coproporphyrinogen-III from 5-aminolevulinate
Step 2 of 4: Porphobilinogen deaminase, gene hemC (ECH_0701), UniProt Q2GGC7, EC 2.5.1.61
  4 porphobilinogen + H2O = hydroxymethylbilane + 4 NH4(+) [RHEA:13185]
  Cofactors: dipyrromethane
  Evidence for the pathway: by sequence model
